PNMA1 (paraneoplastic antigen MA1)
Signalling relations curated in SPIKE. Organism: Homo sapiens.

Interacts with: PARD6B (Y2H) [PMID 14676191, 17145710]; PARD3 (Y2H) [PMID 14676191, 17145710]; PARD6A (IP) [PMID 14676191]; CCP110 (Y2H) [PMID 16760425]; MSI1 (IP) [PMID 16169070, 16713569]; PRKCI (Y2H) [PMID 14676191, 17145710]; C16orf82 (Y2H) [PMID 16169070]; UBQLN4 (IP) [PMID 16713569]; LENG1 (IP) [PMID 16169070, 16713569]; MARK4 (Y2H) [PMID 14676191, 17145710]; PNMA6A (Y2H) [PMID 16169070, 17145710]; TNNT1 (IP) [PMID 16169070, 16713569]